Famciclovir Predicted Metabolism Pathway (SMP0174532)

Organism: Homo sapiens
Category: Metabolite Pathway / Metabolic

Proteins:
Cytochrome P450 3A4 (CYP3A4, P08684)

Compounds and other labels in the diagram:
Famciclovir; Liver

Description:
Metabolites of Famciclovir are predicted with biotransformer.

References:
PMID 35536252, PMID 11181494, PMID 3460094, PMID 3267210